BRDTP1 (Homo sapiens): relations recorded in Comparative Toxicogenomics Database

BRDTP1 is affected by rifampicin [PMID 24552687].